Relations of Homo sapiens Neuromedin N (1-4) in Recon X, through Pathway Commons
The pairs below are inferred automatically from reactions and complexes. Any citations are for those, not for the pair itself.

Neuromedin N (1-4) is produced from Neuromedin N [PMID 1309362].
Neuromedin N (1-4) is used to produce Neuromedin N [PMID 1309362].
Neuromedin N (1-4) reacts with L-leucine [PMID 1309362].